Retromer complex (SNX1, SNX2, VPS35, VPS29, VPS26B)
Homo sapiens, CORUM

human genes expressed in COS7 cells

Functions: retrograde transport, vesicle recycling within Golgi
Cell line: in vitro
Purification: two hybrid; coimmunoprecipitation; far western blotting; chromatography technology
Reference: PMID 11102511

Subunits (5):
- VPS29 (VPS29 retromer complex component): Vacuolar protein sorting-associated protein 29
- SNX1 (sorting nexin 1): Sorting nexin-1
- VPS26B (VPS26 retromer complex component B): Vacuolar protein sorting-associated protein 26B
- VPS35 (VPS35 retromer complex component): Vacuolar protein sorting-associated protein 35
- SNX2 (sorting nexin 2): Sorting nexin-2
